Rrbp1 (MGI:MGI:1932395)
GO-CAM causal activity model. Organism: Mus musculus.

Annotated activities:
- Rrbp1 has protein binding; input Rabl2; occurs in testis [PMID 23055941]